Organism: Homo sapiens
Source: CancerGeneCensus, mutation type

Members (4):
- FLNA, PIK3R1, RHOA, TENT5C

Category: F;Mis;O